Eukaryotic translation initiation factor 5B (gene EIF5B, UniProt O60841, HMDBP10760, locus 2q11.2); also called Translation initiation factor IF-2, eIF-5B

Organism: Homo sapiens
EC: 3.6.5.3
Location: Cytoplasm
General function: Involved in GTPase activity
Specific function: Function in general translation initiation by promoting the binding of the formylmethionine-tRNA to ribosomes. Seems to function along with eIF-2
Domains: GTP_EFTU (PF00009), GTP_EFTU_D2 (PF03144), IF-2 (PF11987)

Associated metabolites
Guanosine triphosphate

Gene Ontology
Function: gtp binding; guanyl ribonucleotide binding; guanyl nucleotide binding; nucleoside-triphosphatase activity; gtpase activity; nucleotide binding; catalytic activity; hydrolase activity; hydrolase activity, acting on acid anhydrides; hydrolase activity, acting on acid anhydrides, in phosphorus-containing anhydrides; pyrophosphatase activity; purine nucleotide binding; binding

References
PMID 15815621, PMID 19608861, PMID 18669648, PMID 19690332, PMID 18691976, PMID 19369195, PMID 15302935, PMID 17081983, PMID 17924679, PMID 18187866, PMID 18088087, PMID 19413330, PMID 16964243, PMID 17974005, PMID 17487921, PMID 18318008, PMID 9872452, PMID 16083285, PMID 16097034, PMID 19367720, PMID 11124703, PMID 10432305, PMID 10200264